Reaction: NADH + H(+) + biphenyl-2-ol + O2 = biphenyl-2,3-diol + NAD(+) + H2O
Mass and charge balanced.

The same reaction in each source database:
- KEGG: 2-Hydroxybiphenyl + Oxygen + NADH + H+ <=> Biphenyl-2,3-diol + NAD+ + H2O
- MetaCyc: H+ + dioxygen + NADH + 2-hydroxybiphenyl => biphenyl-2,3-diol + H2O + NAD+
- Rhea: biphenyl-2-ol + NADH + O2 + H(+) = biphenyl-2,3-diol + NAD(+) + H2O
- ModelSEED: NADH + O2 + H+ + 2-Biphenylol = H2O + NAD + 3-Phenylcatechol

Names: 2-hydroxybiphenyl,NADH:oxygen oxidoreductase (3-hydroxylating); 2-hydroxybiphenyl 3-monooxygenase; R03964
EC numbers: 1.14.13.44 (2-hydroxybiphenyl 3-monooxygenase)
Source identifiers: KEGG R03964, MetaCyc 2-HYDROXYBIPHENYL-3-MONOOXYGENASE-RXN, Rhea 11996, ModelSEED rxn02786
MetaNetX MNXR108557
